# Fads3 (Fatty acid desaturase 3, Q8K1P9), Rattus norvegicus

Lipid metabolism enzyme curated in SwissLipids (SLP:000001192). Curated reactions: 1.

1. (11E)-octadecenoyl-CoA + 2 [Fe(II)-cytochrome b5] + 2 H+ + O2 => (11E,13Z)-octadecadienoyl-CoA + 2 [Fe(III)-cytochrome b5] + 2 H2O (RHEA:46057)